R2TP complex
Organism: Homo sapiens
Source: HGNC, mainclass

Members (4):
1. PIH1D1, RPAP3, RUVBL1, RUVBL2